Reaction catalysed:
- UDP-alpha-D-galactose + glycosaminoglycan = UDP + D-galactosylglycosaminoglycan

This is EC 2.4.1.74, glycosaminoglycan galactosyltransferase.
Class: Transferases (EC 2.-.-.-) > Glycosyltransferases (EC 2.4.-.-) > Hexosyltransferases (EC 2.4.1.-)
Comments:
- Involved in the biosynthesis of galactose-containing glycosaminoglycan of Dictyostelium discoideum.
